Kinase: ULK3 (unc-51 like kinase 3)
Organism: Homo sapiens
Source: PhosphoSitePlus kinase-substrate dataset
Notation: residue and position, then seven residues on each side, with modifiable residues in lower case

Substrates (2):
- PIK3C3 (phosphatidylinositol 3-kinase catalytic subunit type 3): S249 ESsPILTsFELVKVP (in vivo)
- ULK3 (unc-51 like kinase 3): S300 KKDQEGDsAAALsLY in MIT (in vitro); S350 ELkAIVSsSNQALLR (in vitro); S464 DkEGLSEsVRSSCTL (in vitro); S384 LAALEVAsAAMAKEE in MIT (in vitro)
